EIF1AY (eukaryotic translation initiation factor 1A, Y-linked)
Signalling relations curated in SPIKE. Organism: Homo sapiens.

Interacts with: ATXN1 (IP) [PMID 16713569]; EIF5B (Y2H) [PMID 17145710]